# Phosphatidylinositol 3-kinase complex, class III, ATG14 variant
Organism: Drosophila melanogaster
Complex Portal accession: CPX-2744
Also called: Autophagy-specific phosphatidyl 3-kinase complex; Autophagy-specific PI 3-kinase complex; Class III phosphatidylinositol 3-kinase complex type I; PtdIns-3-kinase complex I

A phosphatidylinositol 3-kinase complex that specifically phosphorylates 1-phosphatidyl-1D-myo-inositol(1-) (CHEBI:57880) in an ATP- and Mn(2+)-dependent manner. Plays a key role in initiation and maturation of autophagosomes, involved in the transport of lysosomal enzyme precursors to lysosomes, required for transport from early to late endosomes.

Gene Ontology: phosphatidylinositol 3-kinase complex, class III, type I (GO:0034271); 1-phosphatidylinositol-3-kinase activity (GO:0016303); phosphatidylinositol-3-phosphate biosynthetic process (GO:0036092); autophagosome maturation (GO:0097352)

Components:
1. Atg14 (UniProt Q9VAP6)
2. Atg6 (Beclin-1-like protein, UniProt Q9VCE1)
3. Vps15 (UniProt Q9VHH2)
4. Pi3K59F (UniProt Q9W1M7)

EC: 2.7.1.137, 2.7.11.1
Rhea reactions: RHEA:12709, RHEA:17989
Evidence: biological system reconstruction evidence based on inference from background scientific knowledge used in manual assertion (ECO:0005547)
References: PMID 22562043